Pathway: iron-sulfur cluster biosynthesis
Organism: Rickettsia africae (strain ESF-5)

Class: Cofactor biosynthesis

Member: Cysteine desulfurase IscS, gene iscS (RAF_ORF0676), UniProt C3PNQ8, EC 2.8.1.7
  (sulfur carrier)-H + L-cysteine = (sulfur carrier)-SH + L-alanine [RHEA:43892]
  Cofactors: pyridoxal 5'-phosphate
  Location: Cytoplasm
  Evidence for the pathway: by sequence model
